Organism: Homo sapiens
Source: CORUM
Cell line: human blood serum
Purification: coimmunoprecipitation; chromatography technology; pull down; western blot
Reference: PMID 34639003

Subunits (2):
- APOA1 (apolipoprotein A1): Apolipoprotein A-I
- BCHE (butyrylcholinesterase): Cholinesterase

Complex: APOA1-BCHE complex
Butyrylcholinesterase (BChE), an enzyme existing mainly as a glycosylated soluble tetramer, plays an important role in the metabolism of many drugs. BChE interacts with a number of proteins in the human serum. Some of these interactions seem to be more stable than transient. BChE copurification with ApoA-I and the density of some fractions containing BChE corresponding to high-density lipoprotein cholesterol (HDL) during ultracentrifugation suggest its interactions with HDL. A lower BChE plasma activity was observed in individuals with severely reduced HDL levels. Western blot analysis revealed ApoA-I and ApoB100, which are protein markers of HDL and LDL, respectively.
Functions: cholinesterase activity
Drugs: Tacrine was withdrawn from the market in 2013 due to its hepatotoxicity (PMID: 31311169).
